Pathway figure: NeuA sialic acid O-acetylesterase activity modulates O-acetylation of capsular polysaccharides in Group B Streptococcus
Paper: NeuA sialic acid O-acetylesterase activity modulates O-acetylation of capsular polysaccharides in Group B Streptococcus. Amanda L. Lewis, et al. J Biol Chem. ;282(38):27562-27571. PMC2588433, F8
Candidate Homo sapiens genes, from OCR of the figure and alias matching: MTCO2P12, ERBB2, NEU1, NEURL1, MATN1

Caption: Bacterial Sia biosynthesis can be divided into three main parts: 1) Sia biosynthesis and degradation, 2) intracellular Sia O-acetylation and de-O-acetylation, and 3) polysaccharide biosynthesis, polymerization, and O-acetylation. For simplicity, only 2) and 3) are shown (above and below the dotted line respectively). With respect to 1), these Sia-expressing pathogens use a homologous 3-enzyme pathway to generate N-acetylmannosamine (ManNAc) by epimerization of UDP-N-acetylglucosamine, condense phosphoenolpyruvate with ManNAc to generate N-acetylneuraminic acid (Neu5Ac), then activate Neu5Ac by transfer of the anomeric oxygen to the α-phosphate of CTP. Only E. coli possesses Sia degradation machinery. In GBS, cpsK and cpsH encode the sialyltransferase and repeating unit polymerase respectively. Intracellular Sia O-acetylation and de-O-acetylation is limited to GBS and E. coli, both of which possess the NeuD Sia O-acetyltransferase and NeuA Sia-O-acetyl esterase. The N. meningitidis pathway is more stream-lined in appearance due to the lack of an endogenous O-acetylation/de-O-acetylation cycle. Despite the pronounced difference between N. meningitidis (serogroup B) and E. coli K1 in intracellular O-acetylation cycling, these pathogens share an identical poly-Sia antigen made up of α2–8-linked Neu5Ac residues (polymerized by SiaD and NeuS respectively) that can be O-acetylated after capsule polymerization (by OatWY or NeuO respectively). See text for further discussion. Model is based on references (, , , –).
